Myo-inositol degradation into acetyl-CoA in Geobacillus thermodenitrificans (strain NG80-2)

Class: Polyol metabolism

Sub-pathway: acetyl-CoA from myo-inositol
Step 2 of 7: Inosose dehydratase, gene iolE (GTNG_1809), UniProt A4IPB5, EC 4.2.1.44
  scyllo-inosose = 3D-3,5/4-trihydroxycyclohexane-1,2-dione + H2O [RHEA:14065]
  Cofactors: glutathione, Co(2+), Mn(2+)
  Function: Catalyzes the dehydration of inosose (2-keto-myo-inositol, 2KMI or 2,4,6/3,5-pentahydroxycyclohexanone) to 3D-(3,5/4)-trihydroxycyclohexane-1,2-dione (D-2,3-diketo-4-deoxy-epi-inositol).
  Evidence for the pathway: by sequence model
Step 3 of 7: 3D-(3,5/4)-trihydroxycyclohexane-1,2-dione hydrolase, gene iolD (GTNG_1810), UniProt A4IPB6, EC 3.7.1.22
  3D-3,5/4-trihydroxycyclohexane-1,2-dione + H2O = 5-deoxy-D-glucuronate + H(+) [RHEA:25836]
  Cofactors: Mg(2+), thiamine diphosphate
  Function: Involved in the cleavage of the C1-C2 bond of 3D-(3,5/4)-trihydroxycyclohexane-1,2-dione (THcHDO) to yield 5-deoxy-glucuronate (5DG).
  Evidence for the pathway: by sequence model
Step 4 of 7: 5-deoxy-glucuronate isomerase, gene iolB (GTNG_1808), UniProt A4IPB4, EC 5.3.1.30
  5-deoxy-D-glucuronate = 5-dehydro-2-deoxy-D-gluconate [RHEA:25840]
  Evidence for the pathway: by sequence model
Step 5 of 7: 5-dehydro-2-deoxygluconokinase, gene iolC (GTNG_1807), UniProt A4IPB3, EC 2.7.1.92
  5-dehydro-2-deoxy-D-gluconate + ATP = 6-phospho-5-dehydro-2-deoxy-D-gluconate + ADP + H(+) [RHEA:13497]
  Function: Catalyzes the phosphorylation of 5-dehydro-2-deoxy-D-gluconate (2-deoxy-5-keto-D-gluconate or DKG) to 6-phospho-5-dehydro-2-deoxy-D-gluconate (DKGP).
  Evidence for the pathway: by sequence model
Step 7 of 7: Malonate-semialdehyde dehydrogenase 1, gene iolA1 (GTNG_1806), UniProt A4IPB2, EC 1.2.1.27
  3-oxopropanoate + NAD(+) + CoA + H2O => hydrogencarbonate + acetyl-CoA + NADH + H(+) [RHEA:76615]
  2-methyl-3-oxopropanoate + NAD(+) + CoA + H2O => propanoyl-CoA + hydrogencarbonate + NADH + H(+) [RHEA:20804]
  Function: Catalyzes the oxidation of malonate semialdehyde (MSA) and methylmalonate semialdehyde (MMSA) into acetyl-CoA and propanoyl-CoA, respectively. Is involved in a myo-inositol catabolic pathway. Bicarbonate, and not CO2, is the end-product of the enzymatic reaction.
  Evidence for the pathway: by sequence model
Step 7 of 7: Malonate-semialdehyde dehydrogenase 2, gene iolA2 (GTNG_1849), UniProt A4IPF5, EC 1.2.1.27
  3-oxopropanoate + NAD(+) + CoA + H2O => hydrogencarbonate + acetyl-CoA + NADH + H(+) [RHEA:76615]
  2-methyl-3-oxopropanoate + NAD(+) + CoA + H2O => propanoyl-CoA + hydrogencarbonate + NADH + H(+) [RHEA:20804]
  Function: Catalyzes the oxidation of malonate semialdehyde (MSA) and methylmalonate semialdehyde (MMSA) into acetyl-CoA and propanoyl-CoA, respectively. Is involved in a myo-inositol catabolic pathway. Bicarbonate, and not CO2, is the end-product of the enzymatic reaction.
  Evidence for the pathway: by sequence model
